MNXR194825: (S)-hydroxynitrile lyase

Reaction: cyanide + undecanal = (S)-2-Hydroxydodecanenitrile
Not balanced or not checked.
Compounds:
- cyanide (MNXM1107738; chebi:17514), CN, charge -1, SMILES [C-]#N
- undecanal (MNXM29216; chebi:46202), C11H22O, charge 0, SMILES CCCCCCCCCCC=O
- (S)-2-Hydroxydodecanenitrile (MNXM1137223; sabiorkM:31479)
EC numbers: 4.1.2.47 ((S)-hydroxynitrile lyase)

The same reaction in each source database:
- SABIO-RK 15365: Cyanide + Undecanal = (S)-2-Hydroxydodecanenitrile
